Disease: Familial adult myoclonic epilepsy
KEGG disease H02213
Also called: Benign adult familial myoclonic epilepsy
Category: Nervous system disease

Familial adult myoclonic epilepsy (FAME), also known as benign adult familial myoclonic epilepsy (BAFME), is an autosomal dominant disorder characterized by adult-onset tremulous hand movement, infrequent epileptic seizure and non-progressive course without cerebellar ataxia and dementia. It has been suggested that abnormal expansions of TTTCA and TTTTA repeats in introns of SAMD12, TNRC6A and RAPGEF2 cause this disease. Recently, Autosomal recessive form with a mutation in CNTN2 gene has been reported.

Genes:
  (FAME1) SAMD12 (sterile alpha motif domain containing 12)
  (FAME2) STARD7 (StAR related lipid transfer domain containing 7)
  (FAME3) MARCH6 (membrane associated ring-CH-type finger 6)
  (FAME4) YEATS2 (YEATS domain containing 2)
  (FAME5) CNTN2 (contactin 2)
  (FAME6) TNRC6A (trinucleotide repeat containing adaptor 6A)
  (FAME7) RAPGEF2 (Rap guanine nucleotide exchange factor 2)

Pathways:
  IGSF CAM signaling (hsa04517)

Networks:
  IgSF CAM signaling (nt06546)

Classification:
  Human diseases in ICD-11 classification > 08 Diseases of the nervous system > Epilepsy or seizures > 8A61  Genetic or presumed genetic syndromes primarily expressed as epilepsy
  Pathway-based classification of diseases > Cellular process > nt06546  IgSF CAM signaling

Cross-references:
  ICD-11: 8A61.32
  MeSH: C563399 C564313 C567098
  OMIM: 601068 607876 613608 615127 615400 618074 618075

References:
  Mori S et al. Remapping and mutation analysis of benign adult familial myoclonic epilepsy in a Japanese pedigree. J Hum Genet 56:742-7 (2011) doi:10.1038/jhg.2011.93
  Labauge P et al. Absence of linkage to 8q24 in a European family with familial adult myoclonic epilepsy (FAME). Neurology 58:941-4 (2002) doi:10.1212/WNL.58.6.941
  Ishiura H et al. Expansions of intronic TTTCA and TTTTA repeats in benign adult familial myoclonic epilepsy. Nat Genet 50:581-590 (2018) PMID:29507423 [SAMD12 TNRC6A RAPGEF2]
  Corbett MA et al. Intronic ATTTC repeat expansions in STARD7 in familial adult myoclonic epilepsy linked to chromosome 2. Nat Commun 10:4920 (2019) PMID:31664034 [STARD7]
  Florian RT et al. Unstable TTTTA/TTTCA expansions in MARCH6 are associated with Familial Adult Myoclonic Epilepsy type 3. Nat Commun 10:4919 (2019) PMID:31664039 [MARCH6]
  Yeetong P et al. TTTCA repeat insertions in an intron of YEATS2 in benign adult familial myoclonic epilepsy type 4. Brain 142:3360-3366 (2019) PMID:31539032 [YEATS2]
  Stogmann E et al. Autosomal recessive cortical myoclonic tremor and epilepsy: association with a mutation in the potassium channel associated gene CNTN2. Brain 136:1155-60 (2013) PMID:23518707 [CNTN2]
